Reaction: 3-nitropropanoate:NADP+ oxidoreductase
KEGG reaction R03900

Equation
beta-Nitropropanoate + NADP+ <=> 3-Nitroacrylate + NADPH + H+

Compounds
  NADPH (C00005, C21H30N7O17P3)
  NADP+ (C00006, C21H29N7O17P3)
  H+ (C00080, H)
  3-Nitroacrylate (C02231, C3H3NO4)
  beta-Nitropropanoate (C05669, C3H5NO4)

Substrate-product pairs
  NADPH / NADP+ (RC00001)
  3-Nitroacrylate / beta-Nitropropanoate (RC01019)

Enzymes
  beta-nitroacrylate reductase (EC 1.3.1.16)

Cross-references
  RHEA: 23895
